Reaction catalysed:
- 3-dehydroquinate = 3-dehydroshikimate + H2O
Rhea reactions: 3-dehydroquinate = 3-dehydroshikimate + H2O (RHEA:21096)
Cofactors recorded on its proteins: Zn(2+) (61)
Pathways recorded on its proteins:
- Metabolic intermediate biosynthesis; chorismate biosynthesis; chorismate from D-erythrose 4-phosphate and phosphoenolpyruvate (828)
- Aromatic compound metabolism; 3,4-dihydroxybenzoate biosynthesis; 3,4-dihydroxybenzoate from 3-dehydroquinate (37)

- Malassezia globosa (strain ATCC MYA-4612 / CBS 7966) (Dandruff-associated fungus): MGL_3989 (A8QCB2)
- Mannheimia succiniciproducens (strain KCTC 0769BP / MBEL55E): aroQ (Q65RL3)
- Maricaulis maris (strain MCS10) (Caulobacter maris): aroQ (Q0AQ78)
- Marinobacter nauticus (strain ATCC 700491 / DSM 11845 / VT8) (Marinobacter aquaeolei): aroQ (A1U695)
- Marinomonas sp. (strain MWYL1): aroQ (A6W284)
- Mesorhizobium japonicum (strain LMG 29417 / CECT 9101 / MAFF 303099) (Mesorhizobium loti (strain MAFF 303099)): aroQ (Q98NC1)
- Metallosphaera sedula (strain ATCC 51363 / DSM 5348 / JCM 9185 / NBRC 15509 / TH2): aroD (A4YHV8)
- Methanobrevibacter smithii (strain ATCC 35061 / DSM 861 / OCM 144 / PS): aroD (A5UJQ8)
- Methanocaldococcus jannaschii (strain ATCC 43067 / DSM 2661 / JAL-1 / JCM 10045 / NBRC 100440) (Methanococcus jannaschii): aroD (Q58849)
- Methanocella arvoryzae (strain DSM 22066 / NBRC 105507 / MRE50): aroD (Q0W4B8)
- Methanococcoides burtonii (strain DSM 6242 / NBRC 107633 / OCM 468 / ACE-M): aroD (Q12UJ8)
- Methanococcus aeolicus (strain ATCC BAA-1280 / DSM 17508 / OCM 812 / Nankai-3): aroD (A6UTA2)
- Methanococcus maripaludis (strain C5 / ATCC BAA-1333): aroD (A4FWC6)
- Methanococcus maripaludis (strain C6 / ATCC BAA-1332): aroD (A9A9R9)
- Methanococcus maripaludis (strain C7 / ATCC BAA-1331): aroD (A6VGY0)
- Methanococcus maripaludis (strain DSM 14266 / JCM 13030 / NBRC 101832 / S2 / LL): aroD (Q6LXF7)
- Methanococcus vannielii (strain ATCC 35089 / DSM 1224 / JCM 13029 / OCM 148 / SB): aroD (A6UQ39)
- Methanoculleus marisnigri (strain ATCC 35101 / DSM 1498 / JR1): aroD (A3CV25)
- Methanopyrus kandleri (strain AV19 / DSM 6324 / JCM 9639 / NBRC 100938): aroD (Q8TY76)
- Methanoregula boonei (strain DSM 21154 / JCM 14090 / 6A8): aroD (A7I8M6)
- Methanosarcina acetivorans (strain ATCC 35395 / DSM 2834 / JCM 12185 / C2A): aroD (Q8THC4)
- Methanosarcina barkeri (strain Fusaro / DSM 804): aroD (Q46DZ7)
- Methanosarcina mazei (strain ATCC BAA-159 / DSM 3647 / Goe1 / Go1 / JCM 11833 / OCM 88) (Methanosarcina frisia): aroD (Q8PXE7)
- Methanosphaera stadtmanae (strain ATCC 43021 / DSM 3091 / JCM 11832 / MCB-3): aroD (Q2NGS8)
- Methanospirillum hungatei JF-1 (strain ATCC 27890 / DSM 864 / NBRC 100397 / JF-1): aroD (Q2FQV3)
- Methanothermobacter thermautotrophicus (strain ATCC 29096 / DSM 1053 / JCM 10044 / NBRC 100330 / Delta H) (Methanobacterium thermoautotrophicum): aroD (O26666)
- Methanothrix thermoacetophila (strain DSM 6194 / JCM 14653 / NBRC 101360 / PT) (Methanosaeta thermophila): aroD (A0B6K7)
- Methylobacterium radiotolerans (strain ATCC 27329 / DSM 1819 / JCM 2831 / NBRC 15690 / NCIMB 10815 / 0-1): aroQ (B1LXE5)
- Methylococcus capsulatus (strain ATCC 33009 / NCIMB 11132 / Bath): aroQ (Q60A28)
- Meyerozyma guilliermondii (strain ATCC 6260 / CBS 566 / DSM 6381 / JCM 1539 / NBRC 10279 / NRRL Y-324) (Yeast) (Candida guilliermondii): DQD1 (A5DAY6)
- Moorella thermoacetica (strain ATCC 39073 / JCM 9320): aroQ (Q2RI90)
- Mycobacterium avium (strain 104): aroQ (A0QI58)
- Mycobacterium bovis (strain ATCC BAA-935 / AF2122/97): aroQ (P0A4Z7)
- Mycobacterium bovis (strain BCG / Pasteur 1173P2): aroQ (A1KLN4)
- Mycobacterium bovis (strain BCG / Tokyo 172 / ATCC 35737 / TMC 1019): aroQ (C1AF05)
- Mycobacterium leprae (strain Br4923): aroQ (B8ZUK3)
- Mycobacterium leprae (strain TN): aroQ (Q9CCS3)
- Mycobacterium tuberculosis (strain ATCC 25177 / H37Ra): aroQ (A5U5N6)
- Mycobacterium tuberculosis (strain ATCC 25618 / H37Rv): aroQ (P9WPX7)
- Mycobacterium tuberculosis (strain CDC 1551 / Oshkosh): aroQ (P9WPX6)
- Mycobacteroides abscessus (strain ATCC 19977 / DSM 44196 / CCUG 20993 / CIP 104536 / JCM 13569 / NCTC 13031 / TMC 1543 / L948) (Mycobacterium abscessus): aroQ (B1MCE8)
- Mycolicibacterium paratuberculosis (strain ATCC BAA-968 / K-10) (Mycobacterium paratuberculosis): aroQ (Q741J6)
- Mycosarcoma maydis (Corn smut fungus) (Ustilago maydis): UMAG_00053 (Q4PIL0), UMAG_03607 (Q4P8F6)
- Nautilia profundicola (strain ATCC BAA-1463 / DSM 18972 / AmH): aroQ (B9L5V9)
- Neisseria gonorrhoeae (strain ATCC 700825 / FA 1090): aroD (Q5F8N0)
- Neisseria gonorrhoeae (strain NCCP11945): aroD (B4RLX9)
- Neisseria meningitidis serogroup A / serotype 4A (strain DSM 15465 / Z2491): aroD (Q9JTR9)
- Neisseria meningitidis serogroup B (strain ATCC BAA-335 / MC58): aroD (Q9JYT0)
- Neisseria meningitidis serogroup C / serotype 2a (strain ATCC 700532 / DSM 15464 / FAM18): aroD (A1KUQ1)
- Neurospora africana: qa-2 (Q58HK4)
- Neurospora crassa (strain ATCC 24698 / 74-OR23-1A / CBS 708.71 / DSM 1257 / FGSC 987): qa-2 (P05195), aro-1 (Q8X071)
- Nitratiruptor sp. (strain SB155-2): aroQ (A6Q235)
- Nitrobacter hamburgensis (strain DSM 10229 / NCIMB 13809 / X14): aroQ (Q1QLB8)
- Nitrobacter winogradskyi (strain ATCC 25391 / DSM 10237 / CIP 104748 / NCIMB 11846 / Nb-255): aroQ (Q3SRS9)
- Nitrosococcus oceani (strain ATCC 19707 / BCRC 17464 / JCM 30415 / NCIMB 11848 / C-107): aroQ (Q3JC85)
- Nitrosomonas europaea (strain ATCC 19718 / CIP 103999 / KCTC 2705 / NBRC 14298): aroQ (Q82WL9)
- Nitrosomonas eutropha (strain DSM 101675 / C91 / Nm57): aroQ (Q0AEU9)
- Nostoc sp. (strain PCC 7120 / SAG 25.82 / UTEX 2576): aroQ (Q8YTE0)
- Paracoccidioides brasiliensis (strain Pb03): PABG_02447 (C0S433)
- Paracoccidioides brasiliensis (strain Pb18): PADG_00875 (C1FYJ9)
- Paracoccidioides lutzii (strain ATCC MYA-826 / Pb01) (Paracoccidioides brasiliensis): PAAG_07102 (C1H8L1)
- Parastagonospora nodorum (strain SN15 / ATCC MYA-4574 / FGSC 10173) (Glume blotch fungus) (Phaeosphaeria nodorum): qutE (Q0U9X3), SNOG_01444 (Q0V3H0)
- Parasynechococcus marenigrum (strain WH8102): aroQ (Q7U4X5)
- Pasteurella multocida (strain Pm70): aroQ (P57903)
- Pectobacterium atrosepticum (strain SCRI 1043 / ATCC BAA-672) (Erwinia carotovora subsp. atroseptica): aroQ (Q6DAJ1)
- Pectobacterium carotovorum subsp. carotovorum (strain PC1): aroQ (C6DIK5)
- Pelobacter propionicus (strain DSM 2379 / NBRC 103807 / OttBd1): aroQ (A1ARJ7)
- Pelodictyon phaeoclathratiforme (strain DSM 5477 / BU-1): aroQ (B4SGR9)
- Pelotomaculum thermopropionicum (strain DSM 13744 / JCM 10971 / SI): aroQ (A5D337)
- Penicillium rubens (strain ATCC 28089 / DSM 1075 / NRRL 1951 / Wisconsin 54-1255) (Penicillium chrysogenum): qutE (B6H4C6), aroM (B6HAA7)
- Phenylobacterium zucineum (strain HLK1): aroQ (B4RCS3)
- Photobacterium profundum (strain SS9): aroQ (Q6LLZ0)
- Photorhabdus laumondii subsp. laumondii (strain DSM 15139 / CIP 105565 / TT01) (Photorhabdus luminescens subsp. laumondii): aroQ (Q7N030)
- Pneumocystis carinii: arom (Q12659)
- Podospora anserina (strain S / ATCC MYA-4624 / DSM 980 / FGSC 10383) (Pleurage anserina): qutE (Q86ZM3), Pa_6_5280 (B2B223)
- Polynucleobacter asymbioticus (strain DSM 18221 / CIP 109841 / QLW-P1DMWA-1) (Polynucleobacter necessarius subsp. asymbioticus): aroQ (A4SVB8)
- Polynucleobacter necessarius subsp. necessarius (strain STIR1): aroQ (B1XT51)
- Prochlorococcus marinus (strain AS9601): aroQ (A2BPL5)
- Prochlorococcus marinus (strain MIT 9211): aroQ (A9BE04)
- Prochlorococcus marinus (strain MIT 9215): aroQ (A8G399)
- Prochlorococcus marinus (strain MIT 9301): aroQ (A3PBA5)
- Prochlorococcus marinus (strain MIT 9313): aroQ (Q7V8X7)
- Prochlorococcus marinus (strain MIT 9515): aroQ (A2BV47)
- Prochlorococcus marinus (strain NATL1A): aroQ (A2C0J2)
- Prochlorococcus marinus (strain NATL2A): aroQ (Q46H25)
- Prochlorococcus marinus (strain SARG / CCMP1375 / SS120): aroQ (Q7VDJ2)
- Prochlorococcus marinus subsp. pastoris (strain CCMP1986 / NIES-2087 / MED4): aroQ (Q7V2S9)
- Proteus mirabilis (strain HI4320): aroQ (B4EX28)
- Pseudoalteromonas translucida (strain TAC 125): aroQ (Q3IDT2)
- Pseudomonas aeruginosa (strain ATCC 15692 / DSM 22644 / CIP 104116 / JCM 14847 / LMG 12228 / 1C / PRS 101 / PAO1): aroQ1 (O30557), aroQ2 (Q9I6P3)
- Pseudomonas putida (strain ATCC 47054 / DSM 6125 / CFBP 8728 / NCIMB 11950 / KT2440): aroQ1 (Q88QD4), aroQ2 (Q88K84)
- Pseudomonas savastanoi pv. phaseolicola (strain 1448A / Race 6) (Pseudomonas syringae pv. phaseolicola (strain 1448A / Race 6)): aroQ (Q48DI3)
- Pseudomonas syringae pv. syringae (strain B728a): aroQ (Q4ZN43)
- Pseudomonas syringae pv. tomato (strain ATCC BAA-871 / DC3000): aroQ (Q87VS6)
- Psychromonas ingrahamii (strain DSM 17664 / CCUG 51855 / 37): aroQ (A1SZA3)
- Pyrenophora tritici-repentis (strain Pt-1C-BFP) (Wheat tan spot fungus) (Drechslera tritici-repentis): qutE (B2WGR9)
- Pyricularia oryzae (strain 70-15 / ATCC MYA-4617 / FGSC 8958) (Rice blast fungus) (Magnaporthe oryzae): qutE (A4QYU7), MGG_01128 (A4RD09)
- Pyrobaculum aerophilum (strain ATCC 51768 / DSM 7523 / JCM 9630 / CIP 104966 / NBRC 100827 / IM2): aroD (Q8ZW59)
- Pyrococcus abyssi (strain GE5 / Orsay): aroD (Q9V1H8)
- Pyrococcus furiosus (strain ATCC 43587 / DSM 3638 / JCM 8422 / Vc1): aroD (Q8U0A7)
- Ralstonia nicotianae (strain ATCC BAA-1114 / GMI1000) (Ralstonia solanacearum): aroQ1 (Q8XVP5), aroQ2 (Q8XQ89)
- Ralstonia pickettii (strain 12J): aroQ (B2UCE8)
- Rhizobium etli (strain CIAT 652): aroQ (B3PXY7)
- Rhizobium johnstonii (strain DSM 114642 / LMG 32736 / 3841) (Rhizobium leguminosarum bv. viciae): aroQ (Q1MHI1)
- Rhizobium meliloti (strain 1021) (Ensifer meliloti) (Sinorhizobium meliloti): aroQ (Q92QJ9)
- Rhodopseudomonas palustris (strain ATCC BAA-98 / CGA009): aroQ (Q6N726)
- Rhodopseudomonas palustris (strain BisA53): aroQ (Q07MB1)
- Rhodopseudomonas palustris (strain BisB18): aroQ (Q213M1)
- Rhodopseudomonas palustris (strain HaA2): aroQ (Q2IVP0)
- Rhodopseudomonas palustris (strain TIE-1): aroQ (B3QH35)
- Roseiflexus castenholzii (strain DSM 13941 / HLO8): aroQ (A7NQC5)
- Roseiflexus sp. (strain RS-1): aroQ (A5UYA1)
- Ruegeria pomeroyi (strain ATCC 700808 / DSM 15171 / DSS-3) (Silicibacter pomeroyi): aroQ (Q5LRZ7)
- Ruegeria sp. (strain TM1040) (Silicibacter sp.): aroQ (Q1GJU6)
- Saccharolobus solfataricus (strain ATCC 35092 / DSM 1617 / JCM 11322 / P2) (Sulfolobus solfataricus): aroD (Q980I4)
- Saccharomyces cerevisiae (strain ATCC 204508 / S288c) (Baker's yeast): ARO1 (P08566)
- Saccharomyces cerevisiae (strain JAY291) (Baker's yeast): ARO1 (C7GIN5)
- Saccharomyces cerevisiae (strain Lalvin EC1118 / Prise de mousse) (Baker's yeast): ARO1 (C8Z543)
- Saccharomyces cerevisiae (strain RM11-1a) (Baker's yeast): ARO1 (B3LGE9)
- Saccharomyces cerevisiae (strain YJM789) (Baker's yeast): ARO1 (A6ZY89)
- Saccharophagus degradans (strain 2-40 / ATCC 43961 / DSM 17024): aroQ (Q21MK4)
- Saccharopolyspora erythraea (strain ATCC 11635 / DSM 40517 / JCM 4748 / NBRC 13426 / NCIMB 8594 / NRRL 2338): aroQ (A4FBE9)
- Salinispora arenicola (strain CNS-205): aroQ (A8LY09)
- Salinispora tropica (strain ATCC BAA-916 / DSM 44818 / JCM 13857 / NBRC 105044 / CNB-440): aroQ (A4X610)
- Salmonella agona (strain SL483): aroD (B5F7D7)
- Salmonella choleraesuis (strain SC-B67): aroD (Q57PS8)
- Salmonella dublin (strain CT_02021853): aroD (B5FJ82)
- Salmonella enteritidis: aroD (Q9RN77)
- Salmonella enteritidis PT4 (strain P125109): aroD (B5QVU3)
- Salmonella gallinarum (strain 287/91 / NCTC 13346): aroD (B5RAU8)
- Salmonella heidelberg (strain SL476): aroD (B4TGJ6)
- Salmonella paratyphi A (strain ATCC 9150 / SARB42): aroD (Q5PH79)
- Salmonella paratyphi B (strain ATCC BAA-1250 / SPB7): aroD (A9N159)
- Salmonella schwarzengrund (strain CVM19633): aroD (B4TUS2)
- Salmonella typhi: aroD (P24670)
- Salmonella typhimurium (strain LT2 / SGSC1412 / ATCC 700720): aroD (P58687)
- Scheffersomyces stipitis (strain ATCC 58785 / CBS 6054 / NBRC 10063 / NRRL Y-11545) (Yeast) (Pichia stipitis): DQD1 (A3LYE4), ARO1 (A3LSZ2)
- Schizosaccharomyces japonicus (strain yFS275 / FY16936) (Fission yeast): aro1 (B6JVD0)
- Schizosaccharomyces pombe (strain 972 / ATCC 24843) (Fission yeast): aro1 (Q9P7R0)
- Sclerotinia sclerotiorum (White mold) (Whetzelinia sclerotiorum): Q5XNP0
- Sclerotinia sclerotiorum (strain ATCC 18683 / 1980 / Ss-1) (White mold) (Whetzelinia sclerotiorum): qutE (A7F996), SS1G_13550 (A7F7H0)
- Shewanella baltica (strain OS155 / ATCC BAA-1091): aroQ (A3CZT7)
- Shewanella baltica (strain OS185): aroQ (A6WT39)
- Shewanella baltica (strain OS195): aroQ (A9L4M4)
- Shewanella baltica (strain OS223): aroQ (B8ECJ0)
- Shewanella denitrificans (strain OS217 / ATCC BAA-1090 / DSM 15013): aroQ (Q12J15)
- Shewanella frigidimarina (strain NCIMB 400): aroQ (Q07X44)
- Shewanella halifaxensis (strain HAW-EB4): aroQ (B0TS36)
- Shewanella loihica (strain ATCC BAA-1088 / PV-4): aroQ (A3QID1)
- Shewanella oneidensis (strain ATCC 700550 / JCM 31522 / CIP 106686 / LMG 19005 / NCIMB 14063 / MR-1): aroQ (Q8EJF5)
- Shewanella piezotolerans (strain WP3 / JCM 13877): aroQ (B8CTL3)
- Shewanella putrefaciens (strain CN-32 / ATCC BAA-453): aroQ (A4YAS7)
- Shewanella sediminis (strain HAW-EB3): aroQ (A8G0R9)
- Shewanella sp. (strain ANA-3): aroQ (A0KSI2)
- Shewanella sp. (strain MR-4): aroQ (Q0HMX6)
- Shewanella sp. (strain MR-7): aroQ (Q0HQV5)
- Shewanella sp. (strain W3-18-1): aroQ (A1RFJ9)
- Shewanella woodyi (strain ATCC 51908 / MS32): aroQ (B1KR25)
- Shigella boydii serotype 18 (strain CDC 3083-94 / BS512): aroD (B2U2J7)
- Shigella boydii serotype 4 (strain Sb227): aroD (Q321F0)
- Shigella dysenteriae: aroD (O87007)
- Shigella dysenteriae serotype 1 (strain Sd197): aroD (Q32GE2)
- Shigella flexneri: aroD (Q83RA1)
- Shigella flexneri serotype 5b (strain 8401): aroD (Q0T478)
- Shigella sonnei (strain Ss046): aroD (Q3Z247)
- Shouchella clausii (strain KSM-K16) (Alkalihalobacillus clausii): aroD (Q5WKM9)
- Sinorhizobium medicae (strain WSM419) (Ensifer medicae): aroQ (A6U828)
- Sodalis glossinidius (strain morsitans): aroQ (Q2NWP6)
- Sordaria macrospora (strain ATCC MYA-333 / DSM 997 / K(L3346) / K-hell): qutE (D1ZR99), SMAC_02366 (D1ZA70)
- Staphylococcus aureus (strain COL): aroD (Q5HHL2)
- Staphylococcus aureus (strain JH1): aroD (A6TZT3)
- Staphylococcus aureus (strain JH9): aroD (A5IR07)
- Staphylococcus aureus (strain MRSA252): aroD (Q6GII7)
- Staphylococcus aureus (strain MSSA476): aroD (Q6GB27)
- Staphylococcus aureus (strain MW2): aroD (Q8NXI0)
- Staphylococcus aureus (strain Mu3 / ATCC 700698): aroD (A7X013)
- Staphylococcus aureus (strain Mu50 / ATCC 700699): aroD (P63586)
- Staphylococcus aureus (strain N315): aroD (P63587)
- Staphylococcus aureus (strain NCTC 8325 / PS 47): aroD (Q2G002)
- Staphylococcus aureus (strain Newman): aroD (A6QFB2)
- Staphylococcus aureus (strain USA300 / TCH1516): aroD (A8Z1D4)
- Staphylococcus aureus (strain USA300): aroD (Q2FIJ1)
- Staphylococcus aureus (strain bovine RF122 / ET3-1): aroD (Q2YWJ9)
- Staphylococcus carnosus (strain TM300): aroD (B9DJG9)
- Staphylococcus epidermidis (strain ATCC 12228 / FDA PCI 1200): aroD (Q8CPX1)
- Staphylococcus epidermidis (strain ATCC 35984 / DSM 28319 / BCRC 17069 / CCUG 31568 / BM 3577 / RP62A): aroD (Q5HQR7)
- Staphylococcus haemolyticus (strain JCSC1435): aroD (Q4L4R1)
- Staphylococcus saprophyticus subsp. saprophyticus (strain ATCC 15305 / DSM 20229 / NCIMB 8711 / NCTC 7292 / S-41): aroD (Q49W41)
- Stenotrophomonas maltophilia (strain K279a): aroQ (B2FJN5)
- Stenotrophomonas maltophilia (strain R551-3): aroQ (B4SKN8)
- Streptococcus agalactiae serotype III (strain NEM316): aroD (Q8E4F2)
- Streptococcus agalactiae serotype Ia (strain ATCC 27591 / A909 / CDC SS700): aroD (Q3K0D3)
- Streptococcus agalactiae serotype V (strain ATCC BAA-611 / 2603 V/R): aroD (Q8DYU4)
- Streptococcus equi subsp. equi (strain 4047): aroD (C0M8T8)
- Streptococcus equi subsp. zooepidemicus (strain H70): aroD (C0MGL4)
- Streptococcus equi subsp. zooepidemicus (strain MGCS10565): aroD (B4U2K6)
- Streptococcus gordonii (strain Challis / ATCC 35105 / BCRC 15272 / CH1 / DL1 / V288): aroD (A8AXZ6)
- Streptococcus mutans serotype c (strain ATCC 700610 / UA159): aroD (Q8DUW4)
- Streptococcus pneumoniae (strain 70585): aroD (C1C7X8)
- Streptococcus pneumoniae (strain ATCC 700669 / Spain 23F-1): aroD (B8ZKM6)
- Streptococcus pneumoniae (strain ATCC BAA-255 / R6): aroD (P63589)
- Streptococcus pneumoniae (strain CGSP14): aroD (B2IQJ5)
- Streptococcus pneumoniae (strain Hungary19A-6): aroD (B1ICH8)
- Streptococcus pneumoniae (strain JJA): aroD (C1CEW6)
- Streptococcus pneumoniae (strain P1031): aroD (C1CL86)
- Streptococcus pneumoniae (strain Taiwan19F-14): aroD (C1CQX8)
- Streptococcus pneumoniae serotype 19F (strain G54): aroD (B5E5N5)
- Streptococcus pneumoniae serotype 2 (strain D39 / NCTC 7466): aroD (Q04JX0)
- Streptococcus pneumoniae serotype 4 (strain ATCC BAA-334 / TIGR4): aroD (P63588)
- Streptococcus pyogenes serotype M1: aroD (P63590)
- Streptococcus pyogenes serotype M12 (strain MGAS2096): aroD (Q1JCG7)
- Streptococcus pyogenes serotype M12 (strain MGAS9429): aroD (Q1JME5)
- Streptococcus pyogenes serotype M18 (strain MGAS8232): aroD (P63592)
- Streptococcus pyogenes serotype M2 (strain MGAS10270): aroD (Q1JHJ2)
- Streptococcus pyogenes serotype M28 (strain MGAS6180): aroD (Q48U89)
- Streptococcus pyogenes serotype M3 (strain ATCC BAA-595 / MGAS315): aroD (P0CZ74)
- Streptococcus pyogenes serotype M3 (strain SSI-1): aroD (P0CZ75)
- Streptococcus pyogenes serotype M4 (strain MGAS10750): aroD (Q1J7B3)
- Streptococcus pyogenes serotype M49 (strain NZ131): aroD (B5XKU3)
- Streptococcus pyogenes serotype M5 (strain Manfredo): aroD (A2RF79)
- Streptococcus pyogenes serotype M6 (strain ATCC BAA-946 / MGAS10394): aroD (Q5XCT7)
- Streptococcus sanguinis (strain SK36): aroD (A3CNV9)
- Streptococcus suis (strain 05ZYH33): aroD (A4VVU0)
- Streptococcus suis (strain 98HAH33): aroD (A4W247)
- Streptococcus thermophilus (strain ATCC BAA-250 / LMG 18311): aroD (Q5M558)
- Streptococcus thermophilus (strain ATCC BAA-491 / LMD-9): aroD (Q03LH6)
- Streptococcus thermophilus (strain CNRZ 1066): aroD (Q5M0M2)
- Streptomyces avermitilis (strain ATCC 31267 / DSM 46492 / JCM 5070 / NBRC 14893 / NCIMB 12804 / NRRL 8165 / MA-4680): aroQ (Q829X9)
- Streptomyces coelicolor (strain ATCC BAA-471 / A3(2) / M145): aroQ (P15474)
- Stutzerimonas stutzeri (strain A1501) (Pseudomonas stutzeri): aroQ (A4VPK2)
- Sulfolobus acidocaldarius (strain ATCC 33909 / DSM 639 / JCM 8929 / NBRC 15157 / NCIMB 11770): aroD (Q4JC71)
- Sulfurimonas denitrificans (strain ATCC 33889 / DSM 1251) (Thiomicrospira denitrificans (strain ATCC 33889 / DSM 1251)): aroQ (Q30SR5)
- Sulfurisphaera tokodaii (strain DSM 16993 / JCM 10545 / NBRC 100140 / 7) (Sulfolobus tokodaii): aroD (Q96Y90)
- Sulfurovum sp. (strain NBC37-1): aroQ (A6Q936)
- Synechococcus sp. (strain CC9605): aroQ (Q3AMA6)
- Synechococcus sp. (strain CC9902): aroQ (Q3AWG6)
- Synechococcus sp. (strain RCC307): aroQ (A5GR50)
- Synechococcus sp. (strain WH7803): aroQ (A5GJ60)
- Synechocystis sp. (strain ATCC 27184 / PCC 6803 / Kazusa): aroQ (P73367)
- Syntrophobacter fumaroxidans (strain DSM 10017 / MPOB): aroD (A0LLU8)
- Syntrophotalea carbinolica (strain DSM 2380 / NBRC 103641 / GraBd1) (Pelobacter carbinolicus): aroD (Q3A2I0), aroQ (Q3A2J0)
- Talaromyces marneffei (strain ATCC 18224 / CBS 334.59 / QM 7333) (Penicillium marneffei): qutE (B6Q3C6), aroM-1 (B6QWH9), aroM-2 (B6QCA7)
- Talaromyces stipitatus (strain ATCC 10500 / CBS 375.48 / QM 6759 / NRRL 1006) (Penicillium stipitatum): qutE (P0CI61), aroM (B8M0U4)
- Teredinibacter turnerae (strain ATCC 39867 / T7901): aroQ (C5BP61)
- Thanatephorus cucumeris (Black scurf of potato) (Rhizoctonia solani): Q8J294
- Thermoanaerobacter pseudethanolicus (strain ATCC 33223 / 39E) (Clostridium thermohydrosulfuricum): aroQ (B0K9C6)
- Thermoanaerobacter sp. (strain X514): aroQ (B0K0T3)
- Thermococcus gammatolerans (strain DSM 15229 / JCM 11827 / EJ3): aroD (C5A786)
- Thermococcus kodakarensis (strain ATCC BAA-918 / JCM 12380 / KOD1) (Pyrococcus kodakaraensis (strain KOD1)): aroD (Q5JFV1)
- Thermococcus onnurineus (strain NA1): aroD (B6YX10)
- Thermodesulfovibrio yellowstonii (strain ATCC 51303 / DSM 11347 / YP87): aroD (B5YH80)
- Thermoplasma acidophilum (strain ATCC 25905 / DSM 1728 / JCM 9062 / NBRC 15155 / AMRC-C165): aroD (Q9HLV9)
- Thermoplasma volcanium (strain ATCC 51530 / DSM 4299 / JCM 9571 / NBRC 15438 / GSS1): aroD (Q97CA8)
- Thermosynechococcus vestitus (strain NIES-2133 / IAM M-273 / BP-1): aroQ (Q8DLJ7)
- Thermotoga maritima (strain ATCC 43589 / DSM 3109 / JCM 10099 / NBRC 100826 / MSB8): aroQ (Q9WYI4)
- Thermotoga neapolitana (strain ATCC 49049 / DSM 4359 / NBRC 107923 / NS-E): aroQ (B9KBV1)
- Thermotoga petrophila (strain ATCC BAA-488 / DSM 13995 / JCM 10881 / RKU-1): aroQ (A5IK69)
- Thermotoga sp. (strain RQ2): aroQ (B1L9E1)
- Thermus thermophilus (strain ATCC 27634 / DSM 579 / HB8): aroQ (Q5SIL5)
- Thermus thermophilus (strain ATCC BAA-163 / DSM 7039 / HB27): aroQ (Q72IZ2)
- Thioalkalivibrio sulfidiphilus (strain HL-EbGR7): aroQ (B8GUV7)
- Tolumonas auensis (strain DSM 9187 / NBRC 110442 / TA 4): aroQ (C4LAE7)
- Trichlorobacter lovleyi (strain ATCC BAA-1151 / DSM 17278 / SZ) (Geobacter lovleyi): aroQ (B3E9N5)
- Trichodesmium erythraeum (strain IMS101): aroQ (Q111G7)
- Uncinocarpus reesii (strain UAMH 1704) (Gymnoascus siglerae): UREG_07217 (C4JYG6)
- Variovorax paradoxus (strain S110): aroQ (C5CU07)
- Verticillium alfalfae (strain VaMs.102 / ATCC MYA-4576 / FGSC 10136) (Verticillium wilt of alfalfa) (Verticillium albo-atrum): qutE (C9SU87), VDBG_03429 (C9SE96)
- Vesicomyosocius okutanii subsp. Calyptogena okutanii (strain HA): aroQ (A5CVG7)
- Vibrio cholerae serotype O1 (strain ATCC 39315 / El Tor Inaba N16961): aroQ (Q9KV60)
- Vibrio cholerae serotype O1 (strain ATCC 39541 / Classical Ogawa 395 / O395): aroQ (A5F3S6)
- Vibrio cholerae serotype O1 (strain M66-2): aroQ (C3LQQ3)
- Vibrio parahaemolyticus serotype O3:K6 (strain RIMD 2210633): aroQ (Q87KU6)
- Vibrio vulnificus (strain CMCP6): aroQ (Q8DD00)
- Vibrio vulnificus (strain YJ016): aroQ (Q7MGU2)
- Wolinella succinogenes (strain ATCC 29543 / DSM 1740 / CCUG 13145 / JCM 31913 / LMG 7466 / NCTC 11488 / FDC 602W) (Vibrio succinogenes): aroQ (Q7M8I1)
- Xanthomonas campestris pv. campestris (strain 8004): aroQ (Q4UZB2)
- Xanthomonas campestris pv. campestris (strain ATCC 33913 / DSM 3586 / NCPPB 528 / LMG 568 / P 25): aroQ (Q8PD27)
- Xanthomonas campestris pv. campestris (strain B100): aroQ (B0RN47)
- Xanthomonas citri pv. citri (strain 306): aroQ (Q8PPZ9)
- Xanthomonas euvesicatoria pv. vesicatoria (strain 85-10) (Xanthomonas campestris pv. vesicatoria): aroQ (Q3BY66)
- Xanthomonas oryzae pv. oryzae (strain MAFF 311018): aroQ (Q2P849)
- Xanthomonas oryzae pv. oryzae (strain PXO99A): aroQ (B2SR68)
- Xylella fastidiosa (strain 9a5c): aroQ (Q9PH97)
- Xylella fastidiosa (strain M23): aroQ (B2I663)
- Xylella fastidiosa (strain Temecula1 / ATCC 700964): aroQ (Q87F94)
- Yarrowia lipolytica (strain CLIB 122 / E 150) (Yeast) (Candida lipolytica): ARO1 (Q6C1X5)
- Yersinia enterocolitica serotype O:8 / biotype 1B (strain NCTC 13174 / 8081): aroQ (A1JRK0)
- Yersinia pestis: aroQ (Q8ZAX1)
- Yersinia pestis (strain Pestoides F): aroQ (A4THC4)
- Yersinia pestis bv. Antiqua (strain Angola): aroQ (A9R1Y4)
- Yersinia pestis bv. Antiqua (strain Antiqua): aroQ (Q1C1N7)
- Yersinia pestis bv. Antiqua (strain Nepal516): aroQ (Q1CDU2)
- Yersinia pseudotuberculosis serotype I (strain IP32953): aroQ (Q665E8)
- Yersinia pseudotuberculosis serotype IB (strain PB1/+): aroQ (B2K461)
- Yersinia pseudotuberculosis serotype O:1b (strain IP 31758): aroQ (A7FDQ8)
- Yersinia pseudotuberculosis serotype O:3 (strain YPIII): aroQ (B1JKF8)
- Zygosaccharomyces rouxii (Yeast) (Saccharomyces rouxii): ARO1 (C5DVG6)

This is EC 4.2.1.10, 3-dehydroquinate dehydratase.
Class: Lyases (EC 4.-.-.-) > Carbon-oxygen lyases (EC 4.2.-.-) > Hydro-lyases (EC 4.2.1.-) (part 2 of 2)
